MNXR112470: R08984

Reaction: N(1),N(5),N(10)-tris[(E)-caffeoyl]spermidine (MNXM1370654) = N(1),N(5),N(10)-tris[(E)-p-coumaroyl]spermidine (MNXM1372237)
Not balanced or not checked.
Compounds:
- N(1),N(5),N(10)-tris[(E)-caffeoyl]spermidine (MNXM1370654; chebi:232324), C34H37N3O9, charge 0, SMILES O=C(/C=C/C1=CC(O)=C(O)C=C1)NCCCCN(CCCNC(=O)/C=C/C1=CC(O)=C(O)C=C1)C(=O)/C=C/C1=CC=C(O)C(O)=C1
- N(1),N(5),N(10)-tris[(E)-p-coumaroyl]spermidine (MNXM1372237; chebi:232336), C34H37N3O6, charge 0, SMILES O=C(/C=C/C1=CC=C(O)C=C1)NCCCCN(CCCNC(=O)/C=C/C1=CC=C(O)C=C1)C(=O)/C=C/C1=CC=C(O)C=C1
EC numbers: 1.14.13.-

The same reaction in each source database:
- KEGG R08984: N1,N5,N10-Tricoumaroyl spermidine <=> N1,N5,N10-Tricaffeoyl spermidine
- ModelSEED rxn15888 (R08984): N1,N5,N10-Tricoumaroyl spermidine = N1,N5,N10-Tricaffeoyl spermidine
